DCAF1
Type: protein
Organism: Homo sapiens
Identifier: Q9Y4B6
Protein name: DDB1- and CUL4-associated factor 1

Targets:
- DCAF1 up-regulates the activity of Cullin4-RBX1-DDB1 (complex) by binding. PMID 18332868, PMID 22570418, PMID 25026211
- DCAF1 destabilizes LATS1 by binding. PMID 25026211
- DCAF1 destabilizes LATS2 by binding. PMID 25026211
- DCAF1 destabilizes MCM10 by binding. PMID 22570418
- DCAF1 destabilizes NF2 by binding. PMID 18332868
- DCAF1 is a component of EDVP (complex). PMID 19287380
- DCAF1 up-regulates the activity of H2AC14 by phosphorylation at Thr121. PMID 24140421